SynGO synapse annotation of Egln1
Organism: Mus musculus
Type: Gene Ontology causal activity model
Rationale: Fig.3A+B: "PHD2 Expression and Silencing in Dendritic Spines" - "IB showed that PHD2 was broadly present, including in synaptosomes and PSDs (Figure 3A). Using an antibody specific for PHD2 in immunostainings (Figures S4D-S4H), PHD2 was detected in neurites and dendritic protrusions of MHNs (Figure 3B) and rat hippocampal neurons (RHNs) (data not shown), in close apposition to synaptophysin+ puncta, suggesting postsynaptic localization. A wide distribution was also obtained in MHNs transfected with YFP-tagged PHD2 (PHD2WTYFP) (Figure S4I).". Experimental description: - "We prepared postsynaptic density (PSD) fractions from 2-week-old wild-type (WT) mice" - Dissociated cultures are of rat and mouse species (both were tested and reported to give comparable results)
Gene products: Egln1

Annotated activities:
1. activity of Egln1 [cell fractionation, cell-based assay, confocal microscopy, immunodetection assay, qualitative western immunoblotting: PMID 26972007]
   occurs in: postsynaptic density (part of glutamatergic synapse (part of hippocampal formation)) [PMID 26972007]